Atf5 (MGI:MGI:2141857)
GO-CAM causal activity model. Organism: Mus musculus.

Annotated activities:
- Atf5 acts causally upstream of or within multicellular organism growth [mutant phenotype: PMID 23090999]
- Atf5 acts causally upstream of or within olfactory bulb interneuron differentiation [mutant phenotype: PMID 23090999]
- Atf5 acts causally upstream of or within post-embryonic development [mutant phenotype: PMID 23090999]
- Atf5 acts causally upstream of or within not regulation of cell cycle [direct assay: PMID 12130540]
- Atf5 acts causally upstream of or within regulation of transcription by RNA polymerase II [direct assay: PMID 10777215]
- Atf5 acts causally upstream of or within regulation of gene expression [mutant phenotype: PMID 23090999]
- Atf5 acts causally upstream of or within not regulation of cell population proliferation [direct assay: PMID 12130540]
- Atf5 acts causally upstream of or within negative regulation of apoptotic process [direct assay: PMID 12130540]
- Atf5 acts causally upstream of or within olfactory lobe development [mutant phenotype: PMID 23090999]
- Atf5 acts causally upstream of or within olfactory bulb interneuron development [mutant phenotype: PMID 23090999]
- Atf5 has protein binding; input Abraxas2 [physical interaction: PMID 22974638]
Other statements:
- Atf5 (part of transcription regulator complex) [direct assay: PMID 10777215]